Quantification of intracellular carbon energy metabolism
Induction of in vitro Metabolic Zonation in Primary Hepatocytes Requires Both Near-Physiological Oxygen Concentration and Flux. Benedikt Scheidecker, et al. Front Bioeng Biotechnol. 2020;8:524. PMC7325921, Figure 2

Quantification of intracellular carbon energy metabolism. (A) Immunofluorescent staining of SLC2A1 expression in different oxygen conditions. Translocation to the plasma membrane indicates active glucose transporter function (scale bar = 10 μm). (B) Residual supernatant insulin concentration after 24 h of culture at day 5. (C) Simplified carbon energy metabolism showing phenotype-specific metabolic patterning. High flux periportal-like cultures exhibit increased gluconeogenetic capabilities, whereas pericentral and hypoxic cultures accumulate citric acid cycle intermediates. Low flux cultures ambiguously exhibit cytosolic metabolism with PKM2-dependent pentose phosphate pathway activation.

Text mining of the figure suggests these Homo sapiens genes: PKLR, IH, FBP1, PCK1, PGM1, PC, GIP, SLC2A1
